# The Branched Chain Amino Acid:Cation Symporter (LIVCS) Family (TC 2.A.26)

Transporter Classification Database family. Class 2: Electrochemical Potential-driven Transporters; subclass 2.A: Porters (uniporters, symporters, antiporters). Superfamily: APC Superfamily.

Characterized members of this family transport all three of the branched chain aliphatic amino acids (leucine (L), isoleucine (I) and valine (V)). They are found in Gram-negative and Gram-positive bacteria and function by a Na+ or H+ symport mechanism. They possess about 440 amino acyl residues and display 12 putative transmembrane helical spanners.

The generalized transport reaction is: [L, I or V] (out) + [Na+ or H+] (out) → [L, I or V] (in) + [Na+ or H+] (in)